dehydroandrographolide
Homo sapiens, Comparative Toxicogenomics Database, MeSH C478098

Interactions in context:
- dehydroandrographolide inhibits the reaction [ABCB1 protein results in increased transport of Digoxin] (PMID 24380838)
